# Pleocytosis
Organism: Homo sapiens
Source: DisGeNet, disease

Members (6):
APC, CSF3R, FLT3, IL1B, KRAS, NRAS